Organism: Homo sapiens
Source: Ramilowski location, location

Members (14):
1. CLINT1, EPN2, EPN3, MYO1E, PHETA1, PHETA2, PICALM, PIK3C2A, RAB35, SCYL2, SH3BP4, SNX9, TNK2, WIPI1

Category: clathrin-coated vesicle